POLR3G (Homo sapiens): relations recorded in Comparative Toxicogenomics Database
Pathway Commons computed the links between genes from records about chemicals. Many just mean that two genes share a chemical or a treatment in the cited papers.

POLR3G has its expression controlled by MIR26A1 [PMID 30402207]; NOG [PMID 27188386]; PIK3CA [PMID 20453058].
POLR3G is affected by 17beta-estradiol [PMID 23019147, 31614463]; 2-palmitoylglycerol [PMID 37199045]; Dasatinib [PMID 20579391]; FR900359 [PMID 37730182]; N(alpha)-methyl-L-tryptophan [PMID 31054353]; aflatoxin B1 [PMID 21641981, 27153756, 30157460]; all-trans-retinoic acid [PMID 21934132, 33167477]; aristolochic acid A [PMID 33212167]; belinostat [PMID 26272509, 27188386]; benzo[a]pyrene [PMID 32234424]; benzo[e]pyrene [PMID 30157460]; bisphenol A [PMID 21932408, 34831106]; butanal [PMID 26079696]; calcitriol [PMID 21592394]; cisplatin [PMID 24280081, 27594783]; copper(II) sulfate [PMID 19549813]; cyclosporin A [PMID 25562108]; dioxygen [PMID 26516004]; dorsomorphin [PMID 27188386]; entinostat [PMID 26272509, 27188386]; ethyl methanesulfonate [PMID 23649840]; formaldehyde [PMID 23649840]; methapyrilene [PMID 30157460]; methyl methanesulfonate [PMID 23649840]; methylmercury chloride [PMID 23179753, 26272509, 27188386, 28001369].
POLR3G is affected by nickel atom [PMID 25583101]; nickel sulfate [PMID 22714537]; panobinostat [PMID 26272509, 27188386]; potassium chromate [PMID 22714537]; quercetin [PMID 21632981]; silicon dioxide [PMID 25895662]; sodium arsenite [PMID 22714537]; sunitinib [PMID 31533062]; temozolomide [PMID 31758290]; testosterone [PMID 21592394]; trichostatin A [PMID 24935251, 26272509, 26705709, 27188386]; urethane [PMID 28818685]; valproic acid [PMID 23179753, 24383497, 26272509, 27188386, 28001369, 29154799]; vanadyl sulfate [PMID 16330358]; vorinostat [PMID 26272509, 27188386].